Organism: Synechococcus sp. (strain RCC307)

Member: 7-cyano-7-deazaguanine synthase, gene queC (SynRCC307_2444), UniProt A5GWT8, EC 6.3.4.20
  7-carboxy-7-carbaguanine + NH4(+) + 2 ATP => 7-cyano-7-carbaguanine + 2 AMP + 2 diphosphate + 2 H(+) [RHEA:27982]
  7-carboxy-7-carbaguanine + ATP + H(+) => 7-carboxyadenylyl-7-carbaguanine + diphosphate [RHEA:85175]
  7-carboxyadenylyl-7-carbaguanine + NH4(+) => 7-amido-7-carbaguanine + AMP + 2 H(+) [RHEA:85179]
  7-amido-7-carbaguanine + ATP => 7-iminomethyladenylyl-7-carbaguanine + diphosphate [RHEA:85183]
  7-iminomethyladenylyl-7-carbaguanine => 7-cyano-7-carbaguanine + AMP + H(+) [RHEA:85187]
  Cofactors: Zn(2+)
  Function: Catalyzes the ATP-dependent conversion of 7-carboxy-7-deazaguanine (CDG) to 7-cyano-7-deazaguanine (preQ(0)).
  Evidence for the pathway: by sequence model

Pathway: 7-cyano-7-deazaguanine biosynthesis (purine metabolism) in Synechococcus sp. (strain RCC307).
